Organism: Metallosphaera sedula (strain ATCC 51363 / DSM 5348 / JCM 9185 / NBRC 15509 / TH2)

Sub-pathway: chorismate from D-erythrose 4-phosphate and phosphoenolpyruvate
Step 3 of 7: 3-dehydroquinate dehydratase, gene aroD (Msed_1870), UniProt A4YHV8, EC 4.2.1.10
  3-dehydroquinate = 3-dehydroshikimate + H2O [RHEA:21096]
  Evidence for the pathway: by sequence model
Step 7 of 7: Chorismate synthase, gene aroC (Msed_1873), UniProt A4YHW1, EC 4.2.3.5
  5-O-(1-carboxyvinyl)-3-phosphoshikimate = chorismate + phosphate [RHEA:21020]
  Cofactors: FMNH2
  Evidence for the pathway: by sequence model

Pathway: chorismate biosynthesis (metabolic intermediate biosynthesis) in Metallosphaera sedula (strain ATCC 51363 / DSM 5348 / JCM 9185 / NBRC 15509 / TH2).
